hdac7a (ZFIN:ZDB-GENE-150129-1)
GO-CAM causal activity model. Organism: Danio rerio.

Annotated activities:
- hdac7a acts causally upstream of or within hematopoietic progenitor cell differentiation [PMID 24240475]